Selenocysteinyl-tRNA(Sec) biosynthesis in Alkaliphilus oremlandii (strain OhILAs) (Clostridium oremlandii (strain OhILAs))

Class: Aminoacyl-tRNA biosynthesis

Sub-pathway: L-seryl-tRNA(Sec) from L-serine and tRNA(Sec)
Step 1 of 1: Serine--tRNA ligase, gene serS (Clos_0014), UniProt A8MEB3, EC 6.1.1.11
  tRNA(Ser) + L-serine + ATP = L-seryl-tRNA(Ser) + AMP + diphosphate + H(+) [RHEA:12292]
  tRNA(Sec) + L-serine + ATP = L-seryl-tRNA(Sec) + AMP + diphosphate + H(+) [RHEA:42580]
  Location: Cytoplasm
  Function: Catalyzes the attachment of serine to tRNA(Ser). Is also able to aminoacylate tRNA(Sec) with serine, to form the misacylated tRNA L-seryl-tRNA(Sec), which will be further converted into selenocysteinyl-tRNA(Sec).
  Evidence for the pathway: by sequence model

Sub-pathway: selenocysteinyl-tRNA(Sec) from L-seryl-tRNA(Sec) (bacterial route)
Step 1 of 1: L-seryl-tRNA(Sec) selenium transferase, gene selA (Clos_1736), UniProt A8MHJ4, EC 2.9.1.1
  L-seryl-tRNA(Sec) + selenophosphate + H(+) = L-selenocysteinyl-tRNA(Sec) + phosphate [RHEA:22728]
  Cofactors: pyridoxal 5'-phosphate
  Location: Cytoplasm
  Function: Converts seryl-tRNA(Sec) to selenocysteinyl-tRNA(Sec) required for selenoprotein biosynthesis.
  Evidence for the pathway: by sequence model
